Reaction: beta-D-galacturonate + 4-deoxy-L-threo-hex-4-enopyranuronate = alpha-D-GalpA-(1->4)-alpha-D-GalpA(2-)
Mass and charge balanced.
Compounds:
- beta-D-galacturonate (MNXM1106181; chebi:85312), C6H9O7, charge -1, SMILES O=C([O-])[C@H]1O[C@@H](O)[C@H](O)[C@@H](O)[C@H]1O
- 4-deoxy-L-threo-hex-4-enopyranuronate (MNXM729034; chebi:195277), C6H7O6, charge -1, SMILES O=C([O-])C1=C[C@H](O)[C@@H](O)C(O)O1
- alpha-D-GalpA-(1->4)-alpha-D-GalpA(2-) (MNXM50671; chebi:39473), C12H16O13, charge -2, SMILES O=C([O-])[C@H]1O[C@H](O[C@@H]2[C@H](O)[C@@H](O)[C@@H](O)O[C@@H]2C(=O)[O-])[C@H](O)[C@@H](O)[C@H]1O

The same reaction in each source database:
- KEGG: Digalacturonate <=> 4-Deoxy-L-threo-hex-4-enopyranuronate + D-Galacturonate
- MetaCyc: alpha-D-galacturonosyl-(1->4)-alpha-D-galacturonate => D-galactopyranuronate + 4-deoxy-L-threo-hex-4-enopyranuronate
- ModelSEED: Digalacturonate = D-Galacturonate + 5-Dehydro-4-deoxy-D-glucuronate

Names: oligogalacturonide lyase
EC numbers: 4.2.2; 4.2.2.6 (oligogalacturonide lyase)
Source identifiers: KEGG R13198, MetaCyc RXN-11459, ModelSEED rxn46654
MetaNetX MNXR116959
